EC 2.4.1.259: dolichyl-P-Man:Man6GlcNAc2-PP-dolichol alpha-1,2-mannosyltransferase (BRENDA)
Synonyms: ALG9, ALG9 alpha1,2 mannosyltransferase, ALG9 mannosyltransferase, dolichylphosphomannose-dependent ALG9 mannosyltransferase, EBS3
KEGG pathways: N-Glycan biosynthesis
MetaCyc pathways: protein N-glycosylation initial phase (eukaryotic)
BRENDA pathways: dolichyl-diphosphooligosaccharide biosynthesis

Protein in Homo sapiens: ALG9 (Q9H6U8) [Frank 2004, Weinstein 2005, Besse 2019, AlSubhi 2016, Davis 2017]; ALG9 (Q9H6U8) (ALG9-defective (CDG-IL) patient) [Vleugels 2009]; studied in [Coss 2014]
Natural substrates and products in Homo sapiens: dolichyl beta-D-mannosyl phosphate + D-Man-alpha-(1->2)-D-Man-alpha-(1->2)-D-Man-alpha-(1->3)-[D-Man-alpha-(1->3)-D-Man-alpha-(1->6)]-D-Man-beta-(1->4)-D-GlcNAc-beta-(1->4)-D-GlcNAc-diphosphodolichol -> D-Man-alpha-(1->2)-D-Man-alpha-(1->2)-D-Man-alpha-(1->3)-[D-Man-alpha-(1->2)-D-Man-alpha-(1->3)-D-Man-alpha-(1->6)]-D-Man-beta-(1->4)-D-GlcNAc-beta-(1->4)-D-GlcNAc-diphosphodolichol + dolichyl phosphate (the human ALG9 protein catalyzes the transfer of mannose onto the two acceptor substrates DolPPGlcNAc 2Man6 and DolPP-GlcNAc2Man8) [Frank 2004]; dolichyl beta-D-mannosyl phosphate + D-Man-alpha-(1->2)-D-Man-alpha-(1->2)-D-Man-alpha-(1->3)-[D-Man-alpha-(1->3)-D-Man-alpha-(1->6)]-D-Man-beta-(1->4)-D-GlcNAc-beta-(1->4)-D-GlcNAc-diphosphodolichol -> D-Man-alpha-(1->2)-D-Man-alpha-(1->2)-D-Man-alpha-(1->3)-[D-Man-alpha-(1->2)-D-Man-alpha-(1->3)-D-Man-alpha-(1->6)]-D-Man-beta-(1->4)-D-GlcNAc-beta-(1->4)-D-GlcNAc-diphosphodolichol + dolichyl phosphate [Vleugels 2009]
Substrates and products in Homo sapiens: dolichyl beta-D-mannosyl phosphate + D-Man-alpha-(1->2)-D-Man-alpha-(1->2)-D-Man-alpha-(1->3)-[D-Man-alpha-(1->3)-D-Man-alpha-(1->6)]-D-Man-beta-(1->4)-D-GlcNAc-beta-(1->4)-D-GlcNAc-diphosphodolichol -> D-Man-alpha-(1->2)-D-Man-alpha-(1->2)-D-Man-alpha-(1->3)-[D-Man-alpha-(1->2)-D-Man-alpha-(1->3)-D-Man-alpha-(1->6)]-D-Man-beta-(1->4)-D-GlcNAc-beta-(1->4)-D-GlcNAc-diphosphodolichol + dolichyl phosphate [Frank 2004]
Function in Homo sapiens: malfunction (congenital disorders of glycosylation, a deficiency of the ALG9 alpha1,2 mannosyltransferase enzyme, causes an accumulation of lipid-linked-GlcNAc2Man6 and -GlcNAc2Man8 structures, which is paralleled by the transfer of incomplete oligosaccharide precursors to protein. A homozygous point-mutation E523K is detected in the ALG9 gene. The ALG9 defect found in the patient with CDG, who presents with developmental delay, hypotonia, seizures, and hepatomegaly, shows that efficient lipid-linked oligosaccharide synthesis is required for proper human development and physiology) [Frank 2004]; malfunction (an ALG9-defective (congenital disorders of glycosylation type IL) patient who is homozygous for the p.Y286C (c.860A>G) mutation. This patient presents with psychomotor retardation, axial hypotonia, epilepsy, failure to thrive, inverted nipples, hepatomegaly, and pericardial effusion. Due to theALG9 deficiency, the cells of this patient accumulated the lipid-linked oligosaccharides Man6GlcNAc2-PP-dolichol and Man8GlcNAc2-PP-dolichol. Lipid-linked Man6GlcNAc2 and Man8GlcNAc2 are transferred onto proteins with the same efficiency. In addition, glycoproteins bearing these Man6GlcNAc2 and Man8GlcNAc2 structures efficiently enter in the glucosylation/deglucosylation cycle of the quality control system to assist in protein folding. In comparison with control cells, patients cells degrade misfolded glycoproteins at an increasing rate. The Man8GlcNAc2 isomer C on the patients glycoproteins is found to promote the degradation of misfolded glycoproteins) [Vleugels 2009]; physiological function inactivation of Alg9 results in impaired maturation and defective glycosylation of polycystin-1 [Besse 2019]
Expression in Homo sapiens: up-regulated (expression of ALG9 is increased by 4.3fold in Galactosaemia versus healthy controls) [Coss 2014]
Source tissue in Homo sapiens: fibroblast [Weinstein 2005]; fibroblast (primary fibloblast) [Vleugels 2009]; fibroblast (dermal fibroblast) [Coss 2014]
Variants in Homo sapiens: E523K (the ALG9 defect defines a form of congenital disorders of glycosylation named CDG-IL. The patient with this ALG9 defect, who presents with developmental delay, hypotonia, seizures, and hepatomegaly) [Frank 2004]; Y286C (patient is homozygous for the ALG9 mutation p.Y286C, deleterious effect Y286C on the ALG9 function. Compared the complementation efficiency of the wild-type and mutant ALG9 cDNA in yeast cells deficient for alg9. In an assay, the growth efficiency of the transformed yeast double mutant alg9 wbp1-2 is tested. Deficiency in lipid-linked oligosaccharide biosynthesis (alg9) in combination with reduced oligosaccharyltransferase activity (wbp1-2) results in a temperature-sensitive phenotype at 30°C. At this restrictive temperature, both the normal and mutant ALG9 cDNAs are able to restore growth. The HsALG9 transformants perform similar to the yeast alg9. The complementation with the mutant construct (HsALG9 (Y286C)) is less efficient, resulting is a reduced growth restoration. This difference becomes more prominent when the transformants are grown at 32°C. The hypoglycosylation of the alg9 yeast strain is reflected in the presence of CPY glycoforms lacking one or two N-linked oligosacharides. The human ALG9 cDNA complements the yeast mutation partially, as shown by the improved glycosylation of CPY. The complementation efficiency of the HsALG9 (Y286C) is less efficient and almost comparable to the empty vector) [Weinstein 2005]
Cloning in Homo sapiens: cloning of human ALG9 (Y286C) cDNA into a yeast expression vector [Weinstein 2005]
Application in Homo sapiens: medicine (T-lymphocytes from adult patients suffering classical galactosaemia identified systemic dysregulation of numerous gene pathways, including the glycosylation, inflammatory and inositol pathways. The glycosylation gene alpha-1,2-mannosyltransferase (ALG9) and the inflammatory gene annexin A1 (ANXA1) are susceptible to increased galactose concentrations. The expression of ALG9 is increased by 4.3fold in Galactosaemia versus healthy controls. Expression of Alg9 grown in galactose-free media is decreased significantly Galactosaemia dermal fibroblasts cell-lines at 30 min, compared with normal dermal fibroblast cells) [Coss 2014]; medicine inactivation of Alg9 results in impaired maturation and defective glycosylation of polycystin-1. Seven of eight (88%) cases selected have at least four kidney cysts, compared with none in matched controls [Besse 2019]; medicine patients with ALG9-congenital disorder of glycosylation present with drug-resistant infantile epilepsy, hypotonia, dysmorphic features, failure to thrive, global developmental disability, and skeletal dysplasia. One patient presented with nonimmune hydrops fetalis, showing global atrophy with delayed myelination caused by homozygous mutation c.1075G>A, i.e. E359K [AlSubhi 2016]; medicine in a patient with homozygous mutation in ALG9, c.860A > G, i.e. Y287C, prenatally, dysmorphic features, numerous renal cysts and minor cardiac malformations were detected. Postnatally, dysmorphic features include shallow orbits, micrognathia, hypoplastic nipples, talipes equinovarus, lipodystrophy and cutis marmorata [Davis 2017]
Names used in Homo sapiens: ALG9 [Frank 2004, Weinstein 2005, Vleugels 2009, Coss 2014]; ALG9 alpha1,2 mannosyltransferase [Weinstein 2005]

Protein in Saccharomyces cerevisiae: ALG9 (P53868) [Cipollo 2000]; studied in [Frank 2005]
Natural substrates and products in Saccharomyces cerevisiae: dolichyl beta-D-mannosyl phosphate + D-Man-alpha-(1->2)-D-Man-alpha-(1->2)-D-Man-alpha-(1->3)-[D-Man-alpha-(1->3)-D-Man-alpha-(1->6)]-D-Man-beta-(1->4)-D-GlcNAc-beta-(1->4)-D-GlcNAc-diphosphodolichol -> D-Man-alpha-(1->2)-D-Man-alpha-(1->2)-D-Man-alpha-(1->3)-[D-Man-alpha-(1->2)-D-Man-alpha-(1->3)-D-Man-alpha-(1->6)]-D-Man-beta-(1->4)-D-GlcNAc-beta-(1->4)-D-GlcNAc-diphosphodolichol + dolichyl phosphate (Alg9p is involved in addition of both the seventh mannose to the B-arm as well as the ninth mannose to the C-arm of the lipid-linked oligosaccharide) [Frank 2005]
Function in Saccharomyces cerevisiae: malfunction (accumulation of D-Man-alpha-(1->2)-D-Man-alpha-(1->2)-D-Man-alpha-(1->3)-[D-Man-alpha-(1->3)-D-Man-alpha-(1->6)]-D-Man-beta-(1->4)-D-GlcNAc-beta-(1->4)-D-GlcNAc-diphosphodolichol in Saccharomyces cerevisiae DELTAalg9 mutant) [Cipollo 2000]
Localisation in Saccharomyces cerevisiae: endoplasmic reticulum (lumen-oriented glycosyltransferase) [Frank 2005]
Names used in Saccharomyces cerevisiae: ALG9 [Cipollo 2000]; ALG9 mannosyltransferase [Frank 2005]; dolichylphosphomannose-dependent ALG9 mannosyltransferase [Frank 2005]

Protein in Arabidopsis thaliana: ALG9 (Q9FZ49) [Hong 2012]
Variants in Arabidopsis thaliana: R100W residue R100 is located near the end of the largest luminal loop between the first two predicted transmembrane segments and is absolutely conserved in all known ALG9 enzymes. Mutation suppresses a dwarf mutant, bri1-9, the phenotypes of which are caused by endoplasmic reticulum retention and endoplasmic reticulum-associated degradation of a brassinosteroid receptor, BRASSINOSTEROID-INSENSITIVE 1, BR1. The mutation prevents the Glc3Man9GlcNAc2 assembly and inhibits the endoplasmic reticulum-associated degradation of bri1-9. Overexpression of EBS4 in the R100W bri1-9 mutant, which encodes the Arabidopsis ortholog of the yeast ALG12 catalyzing the ER luminal alpha1,6 Man addition, adds an alpha1,6 Man to the truncated N-glycan precursor accumulated in R100W bri1-9, promotes the bri1-9 endoplasmic reticulum-associated degradation, and neutralizes the R100W suppressor phenotype [Hong 2012]
Names used in Arabidopsis thaliana: ALG9 [Hong 2012]; EBS3 [Hong 2012]

References:
[Cipollo 2000] Cipollo, J.F.; Trimble, R.B. The accumulation of Man6GlcNAc2-PP-dolichol in the Saccharomyces cerevisiae deltaalg9 mutant reveals a regulatory role for the Alg3p alpha1,3-Man middle-arm addition in downstream oligosaccharide-lipid and glycoprotein glycan processing (2000), J. Biol. Chem., 275, 4267-4277.
[Frank 2004] Frank, C.G.; Grubenmann, C.E.; Eyaid, W.; Berger, E.G.; Aebi, M.; Hennet, T. Identification and functional analysis of a defect in the human ALG9 gene: definition of congenital disorder of glycosylation type IL (2004), Am. J. Hum. Genet., 75, 146-150.
[Weinstein 2005] Weinstein, M.; Schollen, E.; Matthijs, G.; Neupert, C.; Hennet, T.; Grubenmann, C.E.; Frank, C.G.; Aebi, M.; Clarke, J.T.; Griffiths, A.; Seargeant, L.; Poplawski N. CDG-IL: an infant with a novel mutation in the ALG9 gene and additional phenotypic features (2005), Am. J. Med. Genet. A, 136, 194-197.
[Frank 2005] Frank, C.G.; Aebi, M. ALG9 mannosyltransferase is involved in two different steps of lipid-linked oligosaccharide biosynthesis (2005), Glycobiology, 15, 1156-1163.
[Vleugels 2009] Vleugels, W.; Keldermans, L.; Jaeken, J.; Butters, T.D.; Michalski, J.C.; Matthijs, G.; Foulquier, F. Quality control of glycoproteins bearing truncated glycans in an ALG9-defective (CDG-IL) patient (2009), Glycobiology, 19, 910-917.
[Hong 2012] Hong, Z.; Kajiura, H.; Su, W.; Jin, H.; Kimura, A.; Fujiyama, K.; Li, J. Evolutionarily conserved glycan signal to degrade aberrant brassinosteroid receptors in Arabidopsis (2012), Proc. Natl. Acad. Sci. USA, 109, 11437-11442.
[Coss 2014] Coss, K.P.; Treacy, E.P.; Cotter, E.J.; Knerr, I.; Murray, D.W.; Shin, Y.S.; Doran, P.P. Systemic gene dysregulation in classical Galactosaemia: Is there a central mechanism? (2014), Mol. Genet. Metab., 113, 177-187.
[Besse 2019] Besse, W.; Chang, A.; Luo, J.; Triffo, W.; Moore, B.; Gulati, A.; Hartzel, D.; Mane, S.; Torres, V.; Somlo, S.; Mirshahi, T. ALg9 mutation carriers develop kidney and liver cysts (2019), J. Am. Soc. Nephrol., 30, 2091-2102 .
[AlSubhi 2016] AlSubhi, S.; AlHashem, A.; AlAzami, A.; Tlili, K.; AlShahwan, S.; Lefeber, D.; Alkuraya, F.; Tabarki, B. Further delineation of the ALG9-CDG phenotype (2016), JIMD Rep., 27, 107-112 .
[Davis 2017] Davis, K.; Webster, D.; Smith, C.; Jackson, S.; Sinasac, D.; Seargeant, L.; Wei, X.; Ferreira, P.; Midgley, J.; Foster, Y.; Li, X.; He, M.; Al-Hertani, W. ALG9-CDG New clinical case and review of the literature (2017), Mol. Genet. Metab. Rep., 13, 55-63 .